# transcription factor 15
KEGG ortholog K09070
Symbol: TCF15, PARAXIS

[Functional classification]
* KEGG Orthology (KO) > Brite Hierarchies > Protein families: genetic information processing > Transcription factors
* Transcription factors > Eukaryotic type > Basic helix-loop-helix (bHLH) > Tal/Twist/Atonal/Hen, Mesodermal Twist-like factors

[Genes in model organisms]
* Homo sapiens (human): TCF15
* Mus musculus (house mouse): Tcf15
* Rattus norvegicus (rat): Tcf15
* Danio rerio (zebrafish): tcf15

[References]
* Quertermous EE et al. Cloning and characterization of a basic helix-loop-helix protein expressed in early mesoderm and the developing somites. Proc Natl Acad Sci U S A 91:7066-70 (1994) PMID:8041747
* Coppiello G et al. Meox2/Tcf15 heterodimers program the heart capillary endothelium for cardiac fatty acid uptake. Circulation 131:815-26 (2015) PMID:25561514
